Candidate Homo sapiens genes, from OCR of the figure and alias matching: SPHK1, IGFBP3, SPHK2, TNF
Candidate Mus musculus genes, from OCR of the figure and alias matching: Sphk1, Sphk2, Tnf

Caption: S1P-induced signaling pathways regulate cell survival in oxidant-induced kidney injury. SphK1 prevents ROS-induced apoptosis by activating pro-survival HIF-1α/HSP27. HIF-1α activates SphK1. SphK1 functions as anti-apoptotic by activating ERK/PI3K/Akt/PKB and by inhibiting apoptotic p38MAPK, while SphK2 has the opposite effect. Conversely, ERK activates SphK1. SphK1 activates IGF/IGFBP-3 and vice versa and VEGF, ameliorating ROS-induced apoptosis by activating ERK/PI3K/Akt/PKB. SphK1 inhibits JNK and PP2A, thereby inhibiting apoptosis. Conversely, PP2A inhibits SphK1, leading to apoptosis. Abbreviations; HIF; hypoxia-inducible factor, HSP; heat-shock protein, IGF; insulin growth factor, IGFBP-3; IGF binding protein-3, PI3K; phosphatidylinositol 3-kinase, PKB; protein kinase B, TNF; tumor necrosis factor. Red arrow; apoptotic pathway, blue arrow; anti-apoptotic pathway, →; stimulation, dashed arrow; inhibition.
Paper: A Rheostat of Ceramide and Sphingosine-1-Phosphate as a Determinant of Oxidative Stress-Mediated Kidney Injury. Norishi Ueda. Int J Mol Sci. 2022 Apr;23(7):4010. PMC9000186, F7
Pathway figure: Rheostat of Ceramide and Sphingosine-1-Phosphate as a Determinant of Oxidative Stress-Mediated Kidney Injury
